LACS6 (Long chain acyl-CoA synthetase 6, peroxisomal, Q8LPS1), Arabidopsis thaliana
============================================================

Lipid metabolism enzyme curated in SwissLipids (SLP:000001941). Curated reactions: 4.

1. ATP + CoA + tetradecanoate => AMP + diphosphate + tetradecanoyl-CoA (RHEA:33620)
2. ATP + (9Z)-octadecenoate + CoA => (9Z)-octadecenoyl-CoA + diphosphate + AMP (RHEA:33608)
3. ATP + CoA + (9Z,12Z)-octadecadienoate => AMP + diphosphate + (9Z,12Z)-octadecadienoyl-CoA (RHEA:33652)
4. (9Z,12Z,15Z)-octadecatrienoate + ATP + CoA => diphosphate + (9Z,12Z,15Z)-octadecatrienoyl-CoA + AMP (RHEA:44937)